Organism: Homo sapiens

Steps in order:

1. CD28 homodimer binds B7-1 homodimer
CD28 binding to B7-1 on antigen-presenting cells (APCs) provides a crucial costimulatory signal that enhances T cell activation. This interaction modulates antigen recognition by T cells and ensures full activation in conjunction with T-cell receptor (TCR) engagement. Despite the homodimeric nature of CD28, it interacts with B7-1 in a manner that mimics a single binding site. The V-like domain of CD28 features the conserved MYPPPY motif within the CDR3-analogous loop, which is critical for the recognition and binding of its ligands. Both B7-1 and B7-2 interact with CD28 at overlapping, though non-identical, binding sites, contributing to nuanced modulation of T cell activation (Linsley et al. 1994, Truneh et al. 1996).
CTLA4 primarily affects CD28 costimulation by acting as a competitive inhibitor. CTLA-4 has a much higher affinity for these ligands compared to CD28. When CTLA-4 binds to B7-1 or B7-2, it prevents these ligands from interacting with CD28, thereby reducing the costimulatory signals that are crucial for T cell activation (van der Merwe et al. 1997).
CD28 homodimer + CD80 dimer → CD28:B7-1
Location: plasma membrane
Inhibitors (-): PP2A:CTLA4:B7-1/B7-2
Where:
  CD28 homodimer = complex of 2 CD28
  CD80 dimer = complex of 2 CD80
  CD28:B7-1 = complex of CD28 homodimer, CD80 dimer
  PP2A:CTLA4:B7-1/B7-2 = complex of CTLA4 dimer:PP2A, B7-1 homodimer/ B7-2
  CTLA4 dimer:PP2A = complex of CTLA4 dimer, PP2A
  CTLA4 dimer = complex of 2 CTLA4
  PP2A = complex of PP2A regulatory subunit B56, PP2A-catalytic subunit C, PP2A-subunit A
  PP2A regulatory subunit B56 = any of PPP2R5A, PPP2R5B, PPP2R5D, PPP2R5C, PPP2R5E
  PP2A-catalytic subunit C = any of PPP2CA, PPP2CB
  PP2A-subunit A = any of PPP2R1A, PPP2R1B
  B7-1 homodimer/ B7-2 = any of CD80 dimer, CD86
References, PMID: 11905831, 7534620, 9053440, 8609386, 8649453
Followed by: step 3

2. CD28 homodimer binds B7-2 monomer
CD28 delivers the costimulatory signal by interacting with its ligand B7-2 on the antigen-presenting cell and modulates T cell antigen recognition. The V-like domains of CD28 contains a strictly conserved MYPPPY sequence motif that maps to the CDR3-analogous loop and is critical for recognition of its ligand B7-2. Engagement of CD28 with B7-1 and with B7-2 have different bilogical functions in-vivo. Rapid dissociation of B7-2 from CD28 may not permit the robust tyrosine phosphorylation that the prolonged binding of B7-1 induces (Linsley et al. 1994).
CTLA4 primarily affects CD28 costimulation by acting as a competitive inhibitor. CTLA-4 has a much higher affinity for these ligands compared to CD28. When CTLA-4 binds to B7-1 or B7-2, it prevents these ligands from interacting with CD28, thereby reducing the costimulatory signals that are crucial for T cell activation (van der Merwe et al. 1997).
CD28 homodimer + CD86 → CD28:B7-2
Location: plasma membrane
Inhibitors (-): PP2A:CTLA4:B7-1/B7-2
Where:
  CD28:B7-2 = complex of CD28 homodimer, CD86
References, PMID: 11905831, 7534620, 9053440, 8609386, 8649453
Followed by: step 3

3. Phosphorylation of CD28
The interaction of CD28 with its ligands, B7-1 (CD80) and B7-2 (CD86), on antigen-presenting cells (APCs) enhances several TCR-mediated responses, including the production of interleukins such as IL-2. CD28-mediated costimulation is critically dependent on the phosphorylation of tyrosine residue 191, located within the conserved 'YMNM' motif of the CD28 cytoplasmic tail. This phosphorylation event is primarily catalyzed by the Src family kinases Lck and Fyn, which are activated following TCR engagement.
Upon phosphorylation, the tyrosine residue serves as a docking site for several key signaling molecules, including phosphoinositide 3-kinase (PI3K), growth factor receptor-bound protein 2 (GRB2), and the adaptor protein Grb2-related adaptor downstream of SHC (GADS). These molecules bind via their Src homology 2 (SH2) domains and contribute to downstream signaling cascades essential for promoting T cell proliferation, survival, and cytokine production (Sadra et al. 1999).
CD28:B7-1,B7-2 [plasma membrane] + 2 FYN,LCK [cytosol] + 2 ATP [cytosol] → phospho CD28:B7-1/B7-2 [plasma membrane] + 2 ADP [cytosol]
Catalysed by: Src family tyrosine kinases (SFKs) [cytosol], protein tyrosine kinase activity (EC 2.7.10.2)
Where:
  CD28:B7-1,B7-2 = complex of CD28 homodimer, B7-1 homodimer/ B7-2
  FYN,LCK = any of Fyn, LCK
  phospho CD28:B7-1/B7-2 = complex of Phospho CD28 homodimer, B7-1 homodimer/ B7-2, 2 FYN,LCK
  Phospho CD28 homodimer = complex of 2 p-Y191-CD28
  p-Y191-CD28: with O4'-phospho-L-tyrosine at 191
  Src family tyrosine kinases (SFKs) = any of Fyn, LYN, YES1, SRC-1, LCK
References, PMID: 8946678, 9973466
Followed by: step 4
Leads on, in another pathway, to: Grb2 binds CD28; PI3K binds CD28

4. Gads binds CD28
GADS (Grb2-related adaptor protein 2) plays a crucial role in CD28-mediated NF-kB activation, which is vital for effective T cell activation and immune responses. This signal is mediated by the direct binding of GADS to the YMNM motif in the cytoplasmic tail of CD28. Additionally, the proline-rich PxxP motif in CD28 is also required for the optimal association of Gads with the CD28 signaling complex. These interactions help bridge CD28 with other intracellular signaling pathways, ensuring robust NF-kB activation and subsequent T cell proliferation and cytokine production (Watanabe et al. 2006).
phospho CD28:B7-1/B7-2 [plasma membrane] + GRAP2 [cytosol] → CD28:Gads [plasma membrane]
Where:
  CD28:Gads = complex of phospho CD28:B7-1/B7-2, GRAP2
References, PMID: 16818765

Genes (sub-pathways included) (48): AKT1, AKT2, AKT3, CD28, CD80, CD86, CDC42, CTLA4, FYN, GRAP2, GRB2, LCK, LYN, MAP3K14, MAP3K8, MAPKAP1, MLST8, MTOR, PAK1, PAK2, PAK3, PDPK1, PIK3CA, PIK3CB, PIK3CD, PIK3CG, PIK3R1, PIK3R2, PIK3R3, PIK3R5, PIK3R6, PPP2CA, PPP2CB, PPP2R1A, PPP2R1B, PPP2R5A, PPP2R5B, PPP2R5C, PPP2R5D, PPP2R5E, PRR5, RAC1, RICTOR, SRC, THEM4, TRIB3, VAV1, YES1
Severe acute respiratory syndrome coronavirus 2 genes: M, N

Pathway: CD28 co-stimulation
Reactome R-HSA-389356; GO: T cell costimulation (GO:0031295)

Parent pathway: Costimulation by the CD28 family
Contains the pathways:
- CD28 dependent Vav1 pathway
- CD28 dependent PI3K/Akt signaling

CD28 signaling plays a critical role in shaping immune responses by ensuring effective T-cell activation and enhancing T-cell survival and proliferation. When CD28 engages its ligands, B7-1 (CD80) and B7-2 (CD86), on antigen-presenting cells, it provides an essential secondary signal that complements T-cell receptor (TCR) activation. This costimulatory signal leads to the production of interleukin-2 (IL-2), which supports the clonal expansion of T cells, promoting both their proliferation and survival by initiating anti-apoptotic pathways (Ribot et al. 2012, Alegre et al. 2001).
The cytoplasmic tail of CD28, upon ligand binding, undergoes phosphorylation by Src family kinases like LCK and FYN, triggering downstream signaling pathways involving PI3K, VAV-1, Tec family kinases, AKT, and other adaptor proteins (Sharpe & Freeman 2002; Chen & Flies 2013).
References, PMID: 7524075, 11905831, 23470321, 11910893, 22732586, 12165654, 8609386, 16903911, 8649453, 11861596